EC 1.1.1.184: carbonyl reductase (NADPH) (BRENDA) (part 12 of 14)

Molecular weight:
- Edman degradation; Candida macedoniensis, Starmerella magnoliae [Kataoka 1992, Wada 1998]
- amino acid composition; Homo sapiens, Sus scrofa [Schieber 1992]
- partial amino acid sequence; Starmerella magnoliae [Yasohara 2000]
- the enzyme forms aggregates of high molecular weight above the size exclusion limit of native PAGE of 1300 kDa; Kluyveromyces lactis [Yamamoto 2002]
- 100000 Da (about, gel filtration); Sus scrofa [Usami 2003]
- 100000 Da (analytic ultracentrifugation, mutant DELTA31); Candida parapsilosis [Zhang 2008b]
- 100000 Da (gel filtration); Canis lupus familiaris [Endo 2007]
- 100000 Da (gel filtration, wild-type and mutants SHL, SKL); Sus scrofa [Tanaka 2008]
- 103000 Da (gel filtration, SDS-PAGE); Sus scrofa [Oritani 1992]
- 110000 Da (analytical ultracentrifugation analysis, mutant S67D/H68D and wild-type); Candida parapsilosis [Zhang 2009b]
- 110000 Da (gel filtration); Oryctolagus cuniculus [Imamura 1999]
- 112000 Da (analytic ultracentrifugation, wild-type); Candida parapsilosis [Zhang 2008b]
- 115000 Da (gel filtration, enzyme form CR2); Cavia porcellus [Usui 1984]
- 135000 Da (gel filtration); Candida parapsilosis [Peters 1993]
- 175000 Da (gel filtration); Methanobacterium palustre [Bleicher 1991]
- 190000 Da (x * 190000, SDS-PAGE); Kluyveromyces lactis [Yamamoto 2002]
- 23000 Da (4 * 23000, mouse, SDS-PAGE); Mus musculus [Nakayama 1986]
- 23000 Da (x * 23000, SDS-PAGE); Cavia porcellus [Nakayama 1982]
- 24000 Da (2 * 24000, SDS-PAGE, enzyme form CR1); Gallus gallus [Nishinaka 1993]
- 24000 Da (4 * 24000, SDS-PAGE); Sus scrofa [Oritani 1992]
- 24800 Da (x * 24800, SDS-PAGE); Cylindrocarpon sclerotigenum [Saratani 2003]
- 27000 Da (4 * 27000, SDS-PAGE); Oryctolagus cuniculus, Sus scrofa, Canis lupus familiaris [Imamura 1999, Usami 2003, Endo 2007]
- 27000 Da (4 * 27000, SDS-PAGE and crystallization data); Sus scrofa [Tanaka 2008]
- 27000 Da (x * 27000, SDS-PAGE); Sus scrofa [Aoki 2006]
- 28000-32000 Da (gel filtration, SDS-PAGE); Sus scrofa [Schieber 1992]
- 30000 Da (1 * 30000, SDS-PAGE); Rhodotorula glutinis [Kizaki 2005]
- 30000 Da (1 * 30000, immunoblot analysis); Homo sapiens [Gonzalez-Covarrubias 2009]
- 30000 Da (deduced from cloned gene); Starmerella magnoliae [Yasohara 2000]
- 30000 Da (gel filtration, SDS-PAGE, amino acid analysis); Homo sapiens [Wermuth 1981]
- 30100 Da (sequence analysis); Scheffersomyces stipitis [Ye 2009a]
- 31000 Da (x * 31000, SDS-PAGE); Homo sapiens [Moschini 2015]
- 31000 Da (x * 31000, SDS-PAGE, x * 31590, calculated, His-tagged protein); Sus scrofa, Gallus gallus [Tang 2012]
- 31000 Da (x * 31000, isozyme CHCR1, SDS-PAGE, x * 32000, isozyme CHCR2, SDS-PAGE, x * 34000, isozyme CHCR3, SDS-PAGE); Cricetulus griseus [Terada 2003]
- 31590 Da (x * 31000, SDS-PAGE, x * 31590, calculated, His-tagged protein); Sus scrofa, Gallus gallus [Tang 2012]
- 31600 Da (2 * 31600, SDS-PAGE); Gluconobacter oxydans [Schweiger 2010]
- 32000 Da (2 * 32000, SDS-PAGE); Starmerella magnoliae [Wada 1998]
- 32000 Da (4 * 32000, enzyme form CR2, SDS-PAGE); Cavia porcellus [Usui 1984]
- 32000 Da (gel filtration, enzyme forms CR2, CR3); Gallus gallus [Nishinaka 1993]
- 32000 Da (x * 31000, isozyme CHCR1, SDS-PAGE, x * 32000, isozyme CHCR2, SDS-PAGE, x * 34000, isozyme CHCR3, SDS-PAGE); Cricetulus griseus [Terada 2003]
- 32000 Da (x * 32000, SDS-PAGE); Homo sapiens [Gonzalez-Covarrubias 2007]
- 32000 Da (x * 32000, SDS-PAGE and calculated); Thermotoga maritima [Ma 2013]
- 32000 Da (x * 32000, enzyme form T1, SDS-PAGE); Rattus norvegicus [Iwata 1990]
- 32000 Da (x * 32000, recombinant His-tagged enzyme, SDS-PAGE); Thermotoga maritima [Ma 2013]
- 32800 Da; Canis lupus familiaris [Ferguson 2015]
- 33000 Da (rat, different enzyme forms from testis and vas deferens, SDS-PAGE); Rattus norvegicus [Iwata 1990]
- 33700 Da (gel filtration); Neurospora crassa [Richter 2011]
- 33950 Da (mass spectrometry, His-tagged CHCR2); Cricetulus griseus [Miura 2009a]
- 34000 Da (2 * 34000, SDS-PAGE); Homo sapiens [Maser 2006b]
- 34000 Da (Western blot analysis, wild-type and mutants); Homo sapiens [Bains 2009]
- 34000 Da (gel filtration, SDS-PAGE); Homo sapiens [Schieber 1992]
- 34000 Da (gel filtration, enzyme form CR1); Cavia porcellus [Usui 1984]
- 34000 Da (mass spectrometry, His-tagged CHCR1); Cricetulus griseus [Miura 2009a]
- 34000 Da (x * 31000, isozyme CHCR1, SDS-PAGE, x * 32000, isozyme CHCR2, SDS-PAGE, x * 34000, isozyme CHCR3, SDS-PAGE); Cricetulus griseus [Terada 2003]
- 34040 Da (sequence analysis, His-tagged CHCR1); Cricetulus griseus [Miura 2009a]
- 34080 Da (sequence analysis, His-tagged CHCR2); Cricetulus griseus [Miura 2009a]
- 34300 Da (mass spectrometry, His-tagged CHCR3); Cricetulus griseus [Miura 2009a]
- 34430 Da (sequence analysis, His-tagged CHCR3); Cricetulus griseus [Miura 2009a]
- 35000 Da (1 * 35000, SDS-PAGE); Cricetulus griseus [Miura 2009a]
- 35000 Da (x * 35000, SDS-PAGE); Scheffersomyces stipitis [Ye 2009b]
- 35000 Da (x * 35000, SDS-PAGE, x * 35032, calculated); Thermotoga maritima [Hou 2015]
- 35032 Da (x * 35000, SDS-PAGE, x * 35032, calculated); Thermotoga maritima [Hou 2015]
- 35800 Da (gel filtration); Kluyveromyces marxianus [Akita 2015]
- 36900 Da (gel filtration); Kluyveromyces marxianus [Akita 2015]
- 37000 Da (1 * 37000, SDS-PAGE); Kluyveromyces marxianus [Akita 2015]
- 37500 Da (1 * 37500, enzyme form CR1, SDS-PAGE); Cavia porcellus [Usui 1984]
- 37533 Da (1 * 40000, SDS-PAGE, 1 * 37533, calculated); Neurospora crassa [Richter 2011]
- 38000 Da (1 * 38000, SDS-PAGE); Cricetulus griseus [Miura 2009a]
- 40000 Da (1 * 40000, SDS-PAGE, 1 * 37533, calculated); Neurospora crassa [Richter 2011]
- 40000 Da (gel filtration); Rhodotorula glutinis [Kizaki 2005]
- 40000 Da (x * 40000, SDS-PAGE, His-tagged protein); Homo sapiens [Miura 2008]
- 42000-48000 Da (gel filtration, SDS-PAGE); Candida macedoniensis [Kataoka 1992]
- 44000 Da (4 * 44000, SDS-PAGE); Methanobacterium palustre [Bleicher 1991]
- 45500 Da (gel filtration); Pichia kudriavzevii [Li 2010]
- 46000 Da (1 * 46000, SDS-PAGE); Pichia kudriavzevii [Li 2010]
- 48000 Da (gel filtration, enzyme form CR1); Gallus gallus [Nishinaka 1993]
- 58000 Da (gel filtration, mutant V270D); Candida parapsilosis [Zhang 2008b]
- 66100 Da (PAGE); Gluconobacter oxydans [Schweiger 2010]
- 67000 Da (2 * 67000, SDS-PAGE); Candida parapsilosis [Peters 1993]
- 67400 Da (gel filtration); Homo sapiens [Maser 2006b]
- 68000 Da (gel filtration); Cylindrocarpon sclerotigenum [Saratani 2003]
- 76000 Da (gel filtration); Starmerella magnoliae [Wada 1998]
- 80000 Da (gel filtration); Candida parapsilosis [Karanam 2019]
- 86000 Da (gel filtration); Cavia porcellus [Nakayama 1982]
- 90000 Da (gel filtration); Mus musculus [Nakayama 1986]

pH optimum:
- enzyme activation by arachidonic acid shifts pH-optimum from 5.8 to 6.5; Sus scrofa [Hara 1992]
- 4.8 (NADPH + 4-nitroacetophenone); Cavia porcellus [Nakayama 1982]
- 4.8-5.3 (4-nitroacetophenone, pyridine 4-aldehyde, 5beta-dihydrotestosterone, enzyme CR2); Cavia porcellus [Usui 1984]
- 5; Candida parapsilosis [Sudhakara 2017]
- 5 (oxidation of (R)-1-phenyl-1,2-ethanediol); Candida parapsilosis CCTCC M203011 [Zhang 2016]
- 5-6 (NADH + 4-nitroacetophenone); Mus musculus [Nakayama 1986]
- 5-6 (assay at); Rhodotorula glutinis [Kizaki 2005]
- 5.2 (NADPH + 4-nitroacetophenone); Mus musculus [Nakayama 1986]
- 5.5; Starmerella magnoliae [Wada 1998]
- 5.5 (about); Sus scrofa [Usami 2003]
- 5.5 (with 9,10-phenanthroline as substrate); Sus scrofa [Oginuma 2005]
- 5.5-7; Homo sapiens [Miura 2008]
- 5.8; Sus scrofa [Oritani 1992, Hara 1992]
- 5.8-6.2 (4-nitroacetophenone, pyridine 4-aldehyde, enzyme form CR1); Cavia porcellus [Usui 1984]
- 6; Scheffersomyces stipitis, Pichia kudriavzevii, Aeropyrum pernix, Kluyveromyces marxianus [Ye 2009b, Li 2010, Fukuda 2016, Akita 2015]
- 6 (assay at); Sus scrofa [Shimada 2003]
- 6 (menadione, 4-nitrobenzaldehyde, daunorubicin, in sodium phosphate buffer); Homo sapiens [Wermuth 1981]
- 6-7; Candida macedoniensis [Kataoka 1992]
- 6.2 (4-(6-methoxy-2-benzoxazolyl)acetophenone + NADPH); Oryctolagus cuniculus [Naganuma 1990]
- 6.5; Kluyveromyces lactis, Cylindrocarpon sclerotigenum, Gluconobacter oxydans, Bacillus sp. (in: Bacteria) [Yamamoto 2002, Saratani 2003, Schweiger 2010, Ni 2011]
- 6.5 (assay at); Cricetulus griseus, Oryctolagus cuniculus, Rattus norvegicus, Starmerella magnoliae, Sporidiobolus salmonicolor [Terada 2003, Imamura 2003, Imamura 2005, Morikawa 2005, Zhu 2006c]
- 6.5 (reduction of hydroxyacetophenone); Candida parapsilosis CCTCC M203011 [Zhang 2016]
- 6.5-6.6 (assay at); Sporidiobolus salmonicolor [Zhu 2006b]
- 6.8 (assay at); Kluyveromyces marxianus [Cha 2002]
- 7; Gluconobacter oxydans, [Candida] boidinii, Bacillus cereus [Schweiger 2010, Jin 2019, Qin 2019]
- 7 (assay at); Neurospora crassa [Richter 2011]
- 7.3 (assay at); Streptomyces coelicolor [Teartasin 2004]
- 7.4 (assay at); Homo sapiens [Doorn 2004, Lakhman 2005]
- 7.5 (assay at); Homo sapiens [Slupe 2005]
- 7.5-8.5 (reduction of ethyl-5-oxohexanoate); Candida parapsilosis [Peters 1993]
- 8; Methanobacterium palustre [Bleicher 1991]
- 9; Thermotoga maritima [Ma 2013]
- 9-10 (oxidation of ethyl-5-oxohexanoate); Candida parapsilosis [Peters 1993]

pH range:
- 4 (15% of maximum activity); Homo sapiens [Miura 2008]
- 4.5-7 (more than 80% of maximum activity); Pichia kudriavzevii [Li 2010]
- 5.5-12; Candida parapsilosis [Peters 1993]
- 5.5-6.5 (more than 90% of maximum activity); Scheffersomyces stipitis [Ye 2009b]
- 6-8 (more than 50% activity between pH 6.0 and 8.0. The activity decreases rapidly when pH is below 6.0 or above 8.0); Bacillus subtilis [Naeem 2018]
- 6-8 (more than 75% activity between pH 6.0 and 8.0); Bacillus cereus [Qin 2019]
- 6-8 (more than 80% activity at pH 6.0 and pH 8.0); Kluyveromyces lactis [Yamamoto 2002]
- 6.5; Gallus gallus [Fukuda 2015]
- 6.5-8 (the enzyme shows more than 70% activity between pH 6.5 and 8.0); [Candida] boidinii [Jin 2019]
- 8 (35% of maximum activity); Homo sapiens [Miura 2008]

Temperature optimum:
- the enantioselectivity of the enzyme reaction is highly increased at lower temperatures, overview; Neurospora crassa [Richter 2011]
- 22 °C (assay at room temperature); Sporidiobolus salmonicolor [Zhu 2006c]
- 25 °C; Candida parapsilosis [Sudhakara 2017]
- 25 °C (assay at); Homo sapiens, Cavia porcellus, Mus musculus, Cricetulus griseus, Sus scrofa [Wermuth 1981, Nakayama 1986, Terada 2003, Shimada 2003, Slupe 2005]
- 25 °C (recombinant enzyme); Neurospora crassa [Richter 2011]
- 30 °C; Scheffersomyces stipitis, Pichia kudriavzevii [Ye 2009b, Li 2010]
- 30 °C (assay at); Kluyveromyces marxianus, Oryctolagus cuniculus, Starmerella magnoliae [Cha 2002, Imamura 2003, Morikawa 2005]
- 30 °C (oxidation of (R)-1-phenyl-1,2-ethanediol); Candida parapsilosis CCTCC M203011 [Zhang 2016]
- 35 °C; Cylindrocarpon sclerotigenum, Gluconobacter oxydans, [Candida] boidinii [Saratani 2003, Schweiger 2010, Jin 2019]
- 35 °C (reduction of hydroxyacetophenone); Candida parapsilosis CCTCC M203011 [Zhang 2016]
- 37 °C (assay at); Homo sapiens, Sus scrofa, Methanobacterium palustre [Doorn 2004, Oginuma 2005, Lakhman 2005, Bleicher 1991]
- 40 °C; Neurospora crassa, Gallus gallus [Richter 2011, Fukuda 2015]
- 40 °C (reduction of menadione); Candida macedoniensis [Kataoka 1992]
- 40-50 °C; Rhodotorula glutinis [Kizaki 2005]
- 45 °C; Kluyveromyces lactis, Bacillus subtilis [Yamamoto 2002, Luo 2019]
- 45-50 °C; Kluyveromyces marxianus [Akita 2015]
- 50 °C; Bacillus sp. (in: Bacteria) [Ni 2011]
- 55 °C (pH 7.0, reduction of ethyl 4-chloro-3-oxobutanoate); Starmerella magnoliae [Wada 1998]
- 58 °C; Bacillus cereus [Qin 2019]
- 60 °C; Methanobacterium palustre, Thermotoga maritima [Bleicher 1991, Hou 2015]
- 70 °C (above 70°C); Aeropyrum pernix [Fukuda 2016]
- 90 °C; Thermotoga maritima [Ma 2013]

Temperature range:
- sharp decrease in activity above 40°C; Scheffersomyces stipitis [Ye 2009b]
- 10-45 °C (the activity increases as temperature increases from 10 to 35°C. However, the activity decreases rapidly when temperature is above 35°C. The enzyme shows more than 60% activity between 30 and 45°C); [Candida] boidinii [Jin 2019]
- 20-30 °C (more than 60% activity between 20 and 30°C); Bacillus subtilis [Naeem 2018]
- 35 °C (rapid decrease in activity above); Pichia kudriavzevii [Li 2010]
- 36-40 °C (reduction of ethyl-5-oxohexanoate); Candida parapsilosis [Peters 1993]
- 40-100 °C (activity range, profile overview); Thermotoga maritima [Ma 2013]
- 45 °C (sharp decrease in activity above); Neurospora crassa [Richter 2011]
- 52-56 °C (oxidation of ethyl-5-oxohexanoate); Candida parapsilosis [Peters 1993]

pI:
- 9.3 (calculated); Sus scrofa [Aoki 2006]
- 9.3 (isoelectric focusing, recombinant enzyme); Sus scrofa [Aoki 2006]

pH stability:
- 3-11.5; Aeropyrum pernix [Fukuda 2016]
- 4.4 (unstable); Cavia porcellus [Nakayama 1982]
- 4.5-7.5 (4°C, maintains more than 80% of maximum activity for 48 h); Scheffersomyces stipitis [Ye 2009b]
- 5.5 (highest stability); Pichia kudriavzevii [Li 2010]
- 5.5-7.5 (the enzyme is highly stable in acidic environment and more than 80% of the activity is maintained when exposed to pH 5.5-7.5 for 60 min at 25°C); [Candida] boidinii [Jin 2019]
- 6-11 (25°C, 15 min, stable); Cavia porcellus [Nakayama 1982]
- 6.5-9 (10 min, 40°C, at least 50% residual activity); Gallus gallus [Fukuda 2015]
- 9 (the enzyme keeps more than 70% of its peak activity after incubation in Tris-HCl buffer at pH 9.0 for 40 h); Bacillus subtilis [Luo 2019]

Thermal stability:
- activation by arachidonic acid leads to a decrease in thermal stability; Sus scrofa [Hara 1992]
- 25 °C (30 min, over 80% remaining activity); Kluyveromyces lactis [Yamamoto 2002]
- 25 °C (pH 6-11, 15 min, stable); Cavia porcellus [Nakayama 1982]
- 25-55 °C (the enzyme has half-lives of 18.57, 12.99, 0.76 and 0.06 h at 25, 35, 45 and 55°C respectively); Bacillus subtilis [Luo 2019]
- 30-60 °C (purified recombinant enzyme, stable for 15 h); Thermotoga maritima [Ma 2013]
- 35 °C (stable for 60 min); Scheffersomyces stipitis [Ye 2009b]
- 35-55 °C (about 60% of enzymatic activity is maintained after 30 min of incubation at 35°C. However, the activity is completely lost after incubation at 55°C for 30 min); [Candida] boidinii [Jin 2019]
- 40-50 °C (when incubated at 40°C and 50°C for 2 h, the enzyme maintains residual enzyme activity of more than 70%); Bacillus cereus [Qin 2019]
- 45 °C (20 min, loss of more than 50% of activity); Kluyveromyces marxianus [Akita 2015]
- 45 °C (melting temperature, mutant Y187A); Candida parapsilosis [Zhang 2008a]
- 46 °C (melting temperature, mutant S172A); Candida parapsilosis [Zhang 2008a]
- 46 °C (melting temperature, mutant Y187F); Candida parapsilosis [Zhang 2008a]
- 47 °C (melting temperature); Kluyveromyces marxianus [Akita 2015]
- 48 °C (melting temperature, mutant S172T and N-terminal deletion mutant lacking 31 amino acids); Candida parapsilosis [Zhang 2008a]
- 50 °C (10 min, 50% residual activity); Gallus gallus [Fukuda 2015]
- 50 °C (pH 6-11, 15 min, about 20% loss of activity); Cavia porcellus [Nakayama 1982]
- 52 °C (melting temperature, wild-type); Candida parapsilosis [Zhang 2008a]
- 60 °C (rapid inactivation above); Cavia porcellus [Nakayama 1982]
- 65 °C (pH 7.0, 0.1 mM DTT, complete loss of activity after 10 min); Candida macedoniensis [Kataoka 1992]
- 85 °C (15 h, 63% residual activity); Thermotoga maritima [Ma 2013]
- 85 °C (the purified recombinant enzyme retains 63% of its maximal activity after 15 h at 85°C); Thermotoga maritima [Ma 2013]
- 90 °C (10 min, 75% residual activity); Aeropyrum pernix [Fukuda 2016]

Stability:
- activation by arachidonic acid leads to a decrease in thermal stability; Sus scrofa [Hara 1992]
- an ammonium sulfate precipitate (3 M, pH 7) of the enzyme loses its activity completely within a few days; Methanobacterium palustre [Bleicher 1991]
- compared to activity in acetate and Tris-HCl, carbonyl reductase shows higher activity using potassium phosphate as buffer at pH 5.5 or pH 7; Scheffersomyces stipitis [Ye 2009b]
- glycerol, 20% v/v, stabilizes; Cavia porcellus [Nakayama 1982]
- minor loss of activity in 50 mM phosphate buffer is observed during purification and storage at 4°C without additional precautions; Methanobacterium palustre [Bleicher 1991]
- no conditions to stabilize the enzyme by freezing at -20°C are found. Addition of 1-10% bovine serum albumin, 20-50% glycerol, 20% 1,2-ethanediol or 0.1% Triton X-100 to the enzyme solution in 40 mM phosphate or 40 mM Tris-HC1 pH 7 before freezing for 1 day or longer has no stabilizing effect; Methanobacterium palustre [Bleicher 1991]

References:
[Wermuth 1981] Wermuth, B. Purification and properties of an NADPH-dependent carbonyl reductase from human brain. Relationship to prostaglandin 9-ketoreductase and xenobiotic ketone reductase (1981), J. Biol. Chem., 256, 1206-1213.
[Nakayama 1982] Nakayama, T.; Hara, A.; Sawada, H. Purification and characterization of a novel pyrazole-sensitive carbonyl reductase in guinea pig lung (1982), Arch. Biochem. Biophys., 217, 564-573.
[Iwata 1990] Iwata, N.; Inazu, N.; Takeo, S.; Satoh, T. Carbonyl reductases from rat testis and vas deferens. Purification, properties and localization (1990), Eur. J. Biochem., 193, 75-81.
[Oritani 1992] Oritani, H.; Deyashiki, Y.; Nakayama, T.; Hara, A.; Sawada, H.; Matsuura, K.; Bunai, Y.; Ohya, I. Purification and characterization of pig lung carbonyl reductase (1992), Arch. Biochem. Biophys., 292, 539-547.
[Naganuma 1990] Naganuma, H.; Kondo, J.I.; Kawahara, Y. Enantiospecific assay for mammalian carbonyl reductase by liquid chromatography with fluorescence detection (1990), J. Chromatogr., 532, 65-74.
[Hara 1992] Hara, A.; Oritani, H.; Deyashiki, Y.; Nakayama, T.; Sawada, H. Activation of carbonyl reductase from pig lung by fatty acids (1992), Arch. Biochem. Biophys., 292, 548-554.
[Usui 1984] Usui, S.; Hara, A.; Nakayama, T.; Sawada, H. Purification and characterization of two forms of microsomal carbonyl reductase in guinea pig liver (1984), Biochem. J., 223, 697-705.
[Nakayama 1986] Nakayama, T.; Yashiro, K.; Inoue, Y.; Matsuura, K.; Ichikawa, H.; Hara, A.; Sawada, H. Characterization of pulmonary carbonyl reductase of mouse and guinea pig (1986), Biochim. Biophys. Acta, 882, 220-227.
[Nishinaka 1993] Nishinaka, T.; Kinoshita, Y.; Terada, N.; Terada, T.; Mizoguchi, T.; Nishihara, T. Characterization of multiple forms of carbonyl reductase from chicken liver (1993), Enzyme, 46, 221-228.
[Kataoka 1992] Kataoka, M.; Doi, Y.; Sim, T.S.; Shimizu, S.; Yamada, H. A novel NADPH-dependent carbonyl reductase of Candida macedoniensis: purification and characterization (1992), Arch. Biochem. Biophys., 294, 469-474.
[Imamura 1999] Imamura, Y.; Migita, T.; Otagiri, M.; Choshi, T.; Hibino, S. Purification and catalytic properties of a tetrameric carbonyl reductase from rabbit heart (1999), J. Biochem., 125, 41-47.
[Peters 1993] Peters, J.; Minuth, T.; Kula, M.R. A novel NADH-dependent carbonyl reductase with an extremely broad substrate range from Candida parapsilosis: purification and characterization (1993), Enzyme Microb. Technol., 15, 950-958.
[Wada 1998] Wada, M.; Kataoka, M.; Kawabata, H.; Yasohara, Y.; Kizaki, N.; Hasegawa, J.; Shimizu, S. Purification and characterization of NADPH-dependent carbonyl reductase, involved in stereoselective reduction of ethyl 4-chloro-3-oxobutanoate, from Candida magnoliae (1998), Biosci. Biotechnol. Biochem., 62, 280-285.
[Yasohara 2000] Yasohara, Y.; Kizaki, N.; Hasegawa, J.; Wada, M.; Kataoka, M.; Shimizu, S. Molecular cloning and overexpression of the gene encoding an NADPH-dependent carbonyl reductase from Candida magnoliae, involved in stereoselective reduction of ethyl 4-chloro-3-oxobutanoate (2000), Biosci. Biotechnol. Biochem., 64, 1430-1436.
[Schieber 1992] Schieber, A.; Frank, R.W.; Ghisla, S. Purification and properties of prostaglandin 9-ketoreductase from pig and human kidney. Identity with human carbonyl reductase (1992), Eur. J. Biochem., 206, 491-502.
[Teartasin 2004] Teartasin, W.; Limpkin, C.; Glod, F.; Spencer, J.; Cox, R.J.; Simpson, T.J.; Crosby, J.; Crump, M.P.; Hadfield, A.T. Expression, purification and preliminary x-ray diffraction analysis of a ketoreductase from a type II polyketide synthase (2004), Acta Crystallogr. Sect. D, D60, 1137-1138.
[Doorn 2004] Doorn, J.A.; Maser, E.; Blum, A.; Claffey, D.J.; Petersen, D.R. Human carbonyl reductase catalyzes reduction of 4-oxonon-2-enal (2004), Biochemistry, 43, 13106-13114.
[Yamamoto 2002] Yamamoto, H.; Kimoto, N.; Matsuyama, A.; Kobayashi, Y. Purification and properties of a carbonyl reductase useful for production of ethyl (S)-4-chloro-3-hydroxybutanoate from Kluyveromyces lactis (2002), Biosci. Biotechnol. Biochem., 66, 1775-1778.
[Saratani 2003] Saratani, Y.; Uheda, E.; Yamamoto, H.; Nishimura, A.; Yoshizako, F. Purification and properties of a carbonyl reductase involved in stereoselective reduction of ethyl 4-chloro-3-oxobutanoate from Cylindrocarpon sclerotigenum IFO 31855 (2003), Biosci. Biotechnol. Biochem., 67, 1417-1420.
[Kizaki 2005] Kizaki, N.; Sawa, I.; Yano, M.; Yasohara, Y.; Hasegawa, J. Purification and characterization of a yeast carbonyl reductase for synthesis of optically active (R)-styrene oxide derivatives (2005), Biosci. Biotechnol. Biochem., 69, 79-86.
[Cha 2002] Cha, J.H.; Pae, A.N.; Choi, K.I.; Cho, Y.S.; Kim, W.H.; Han, Y.S.; Yun, H.C.; Lee, J.; Koh, H.Y.; Lee, E. Stereochemical control in diastereoselective reduction of alpha-substituted-beta-ketoesters using a reductase purified from Kluyveromyces marxianus (2002), Biotechnol. Lett., 24, 1695-1698.
[Usami 2003] Usami, N.; Ishikura, S.; Abe, H.; Nagano, M.; Uebuchi, M.; Kuniyasu, A.; Otagiri, M.; Nakayama, H.; Imamura, Y.; Hara, A. Cloning, expression and tissue distribution of a tetrameric form of pig carbonyl reductase (2003), Chem. Biol. Interact., 143-144, 353-361.
[Terada 2003] Terada, T.; Sugihara, Y.; Nakamura, K.; Mizobuchi, H.; Maeda, M. Further characterization of chinese hamster carbonyl reductases (CHCRs) (2003), Chem. Biol. Interact., 143-144, 373-381.
[Imamura 2003] Imamura, Y.; Koga, T.; Shimada, H.; Otagiri, M. Inactivation of rabbit liver carbonyl reductase by phenylglyoxal and 2,3,4-trinitrobenzenesulfonate sodium (2003), J. Enzyme Inhib. Med. Chem., 18, 35-39.
[Shimada 2003] Shimada, H.; Fujiki, S.; Oginuma, M.; Asakawa, M.; Okawara, T.; Kato, K.; Yamamura, S.; Akita, H.; Hara, A.; Imamura, Y. Stereoselective reduction of 4-benzoylpyridine by recombinant pig heart carbonyl reductase (2003), J. Mol. Catal. B, 23, 29-35.
[Aoki 2006] Aoki, K.; Tanaka, N.; Ishikura, S.; Araki, N.; Imamura, Y.; Hara, A.; Nakamura, K.T. Crystallization and preliminary X-ray crystallographic studies of pig heart carbonyl reductase (2006), Acta Crystallogr. Sect. F, 62, 1037-1040.
[Imamura 2005] Imamura, Y.; Shimada, H. Differential pharmacokinetics of acetohexamide in male Wistar-Imamichi and Sprague-Dawley rats: role of microsomal carbonyl reductase (2005), Biol. Pharm. Bull., 28, 185-187.
[Morikawa 2005] Morikawa, S.; Nakai, T.; Yasohara, Y.; Nanba, H.; Kizaki, N.; Hasegawa, J. Highly active mutants of carbonyl reductase S1 with inverted coenzyme specificity and production of optically active alcohols (2005), Biosci. Biotechnol. Biochem., 69, 544-552.
[Slupe 2005] Slupe, A.; Williams, B.; Larson, C.; Lee, L.M.; Primbs, T.; Bruesch, A.J.; Bjorklund, C.; Warner, D.L.; Peloquin, J.; Shadle, S.E.; Gambliel, H.A.; Cusack, B.J.; Olson, R.D.; Charlier, H.A. Reduction of 13-deoxydoxorubicin and daunorubicinol anthraquinones by human carbonyl reductase (2005), Cardiovasc. Toxicol., 5, 365-376.
[Oginuma 2005] Oginuma, M.; Shimada, H.; Imamura, Y. Involvement of carbonyl reductase in superoxide formation through redox cycling of adrenochrome and 9,10-phenanthrenequinone in pig heart (2005), Chem. Biol. Interact., 155, 148-154.
[Lakhman 2005] Lakhman, S.S.; Ghosh, D.; Blanco, J.G. Functional significance of a natural allelic variant of human carbonyl reductase 3 (CBR3) (2005), Drug Metab. Dispos., 33, 254-257.
[Zhu 2006b] Zhu, D.; Hua, L. Enantioselective enzymatic reductions of sterically bulky aryl alkyl ketones catalyzed by a NADPH-dependent carbonyl reductase (2006), J. Org. Chem., 71, 9484-9486.
[Maser 2006b] Maser, E.; Wsol, V.; Martin, H.J. 11beta-Hydroxysteroid dehydrogenase type 1: purification from human liver and characterization as carbonyl reductase of xenobiotics (2006), Mol. Cell. Endocrinol., 248, 34-37.
[Zhu 2006c] Zhu, D.; Yang, Y.; Buynak, J.D.; Hua, L. Stereoselective ketone reduction by a carbonyl reductase from Sporobolomyces salmonicolor. Substrate specificity, enantioselectivity and enzyme-substrate docking studies (2006), Org. Biomol. Chem., 4, 2690-2695.
[Zhang 2008a] Zhang, R.; Xu, Y.; Sun, Y.; Nie, Y.; Mu, X.; Li, X.; Zhang, X.C.; Rao, Z. Crystallization and preliminary X-ray crystallographic analysis of a carbonyl reductase from Candida parapsilosis (2008), Acta Crystallogr. Sect. F, 64, 252-254.
[Endo 2007] Endo, S.; Matsunaga, T.; Nagano, M.; Abe, H.; Ishikura, S.; Imamura, Y.; Hara, A. Characterization of an oligomeric carbonyl reductase of dog liver: its identity with peroxisomal tetrameric carbonyl reductase (2007), Biol. Pharm. Bull., 30, 1787-1791.
[Gonzalez-Covarrubias 2007] Gonzalez-Covarrubias, V.; Ghosh, D.; Lakhman, S.S.; Pendyala, L.; Blanco, J.G. A functional genetic polymorphism on human carbonyl reductase 1 (CBR1 V88I) impacts on catalytic activity and NADPH binding affinity (2007), Drug Metab. Dispos., 35, 973-980.
[Miura 2008] Miura, T.; Nishinaka, T.; Terada, T. Different functions between human monomeric carbonyl reductase 3 and carbonyl reductase 1 (2008), Mol. Cell. Biochem., 315, 113-121.
[Tanaka 2008] Tanaka, N.; Aoki, K.; Ishikura, S.; Nagano, M.; Imamura, Y.; Hara, A.; Nakamura, K.T. Molecular basis for peroxisomal localization of tetrameric carbonyl reductase (2008), Structure, 16, 388-397.
[Zhang 2009b] Zhang, R.; Xu, Y.; Sun, Y.; Zhang, W.; Xiao, R. Ser67Asp and His68Asp substitutions in candida parapsilosis carbonyl reductase alter the coenzyme specificity and enantioselectivity of ketone reduction (2009), Appl. Environ. Microbiol., 75, 2176-2183.
[Ye 2009a] Ye, Q.; Yan, M.; Xu, L.; Cao, H.; Li, Z.; Chen, Y.; Li, S.; Ying, H. A novel carbonyl reductase from Pichia stipitis for the production of ethyl (S)-4-chloro-3-hydroxybutanoate (2009), Biotechnol. Lett., 31, 537-542.
[Miura 2009a] Miura, T.; Nishinaka, T.; Takama, M.; Murakami, M.; Terada, T. Chinese hamster monomeric carbonyl reductases of the short-chain dehydrogenase/reductase superfamily (2009), Chem. Biol. Interact., 178, 110-116.
[Bains 2009] Bains, O.S.; Karkling, M.J.; Grigliatti, T.A.; Reid, R.E.; Riggs, K.W. Two nonsynonymous single nucleotide polymorphisms of human carbonyl reductase 1 demonstrate reduced in vitro metabolism of daunorubicin and doxorubicin (2009), Drug Metab. Dispos., 37, 1107-1114.
[Gonzalez-Covarrubias 2009] Gonzalez-Covarrubias, V.; Zhang, J.; Kalabus, J.L.; Relling, M.V.; Blanco, J.G. Pharmacogenetics of human carbonyl reductase 1 (CBR1) in livers from black and white donors (2009), Drug Metab. Dispos., 37, 400-407.
[Zhang 2008b] Zhang, R.; Zhu, G.; Zhang, W.; Cao, S.; Ou, X.; Li, X.; Bartlam, M.; Xu, Y.; Zhang, X.C.; Rao, Z. Crystal structure of a carbonyl reductase from Candida parapsilosis with anti-Prelog stereospecificity (2008), Protein Sci., 17, 1412-1423.
[Ye 2009b] Ye, Q.; Yan, M.; Yao, Z.; Xu, L.; Cao, H.; Li, Z.; Chen, Y.; Li, S.; Bai, J.; Xiong, J.; Ying, H.; Ouyang, P. A new member of the short-chain dehydrogenases/reductases superfamily: purification, characterization and substrate specificity of a recombinant carbonyl reductase from Pichia stipitis (2009), Biores. Technol., 100, 6022-6027.
[Ma 2013] Ma, Y.H.; Lv, D.Q.; Zhou, S.; Lai, D.Y.; Chen, Z.M. Characterization of an aldo-keto reductase from Thermotoga maritima with high thermostability and a broad substrate spectrum (2013), Biotechnol. Lett., 35, 757-762.
[Richter 2011] Richter, N.; Hummel, W. Biochemical characterisation of a NADPH-dependent carbonyl reductase from Neurospora crassa reducing alpha- and beta-keto esters (2011), Enzyme Microb. Technol., 48, 472-479.
[Schweiger 2010] Schweiger, P.; Gross, H.; Deppenmeier, U. Characterization of two aldo-keto reductases from Gluconobacter oxydans 621H capable of regio- and stereoselective alpha-ketocarbonyl reduction (2010), Appl. Microbiol. Biotechnol., 87, 1415-1426.
[Ni 2011] Ni, Y.; Li, C.X.; Ma, H.M.; Zhang, J.; Xu, J.H. Biocatalytic properties of a recombinant aldo-keto reductase with broad substrate spectrum and excellent stereoselectivity (2011), Appl. Microbiol. Biotechnol., 89, 1111-1118.
[Tang 2012] Tang, X.; Mu, P.; Wu, J.; Jiang, J.; Zhang, C.; Zheng, M.; Deng, Y. Carbonyl reduction of mequindox by chicken and porcine cytosol and cloned carbonyl reductase 1 (2012), Drug Metab. Dispos., 40, 788-795.
[Bleicher 1991] Bleicher, K.; Winter, J. Purification and properties of F420- and NADP(+)-dependent alcohol dehydrogenases of Methanogenium liminatans and Methanobacterium palustre, specific for secondary alcohols (1991), Eur. J. Biochem., 200, 43-51.
[Li 2010] Li, N.; Ni, Y.; Sun, Z. Purification and characterization of carbonyl reductase from Candida krusei SW 2026 involved in enantioselective reduction of ethyl 2-oxo-4-phenylbutyrate (2010), J. Mol. Catal. B, 66, 190-197.
[Hou 2015] Hou, H.; Li, R.; Wang, X.; Yuan, Z.; Liu, X.; Chen, Z.; Xu, X. Crystallographic analysis of a novel aldo-keto reductase from Thermotoga maritima in complex with NADP+ (2015), Acta Crystallogr. Sect. F, 71, 847-855.
[Ferguson 2015] Ferguson, D.C.; Cheng, Q.; Blanco, J.G. Characterization of the canine snthracycline-metabolizing enzyme carbonyl reductase 1 (cbr1) and the functional isoform cbr1 V218 (2015), Drug Metab. Dispos., 43, 922-927.
[Fukuda 2016] Fukuda, Y.; Sakuraba, H.; Araki, T.; Ohshima, T.; Yoneda, K. Catalytic properties and crystal structure of thermostable NAD(P)H-dependent carbonyl reductase from the hyperthermophilic archaeon Aeropyrum pernix K1 (2016), Enzyme Microb. Technol., 91, 17-25.
[Fukuda 2015] Fukuda, Y.; Sone, T.; Sakuraba, H.; Araki, T.; Ohshima, T.; Shibata, T.; Yoneda, K. A novel NAD(P)H-dependent carbonyl reductase specifically expressed in the thyroidectomized chicken fatty liver: catalytic properties and crystal structure (2015), FEBS J., 282, 3918-3928.
[Akita 2015] Akita, H.; Watanabe, M.; Suzuki, T.; Nakashima, N.; Hoshino, T. Molecular cloning and characterization of two YGL039w genes encoding broad specificity NADPH-dependent aldehyde reductases from Kluyveromyces marxianus strain DMB1 (2015), FEMS Microbiol. Lett., 362, pii: fnv116.
[Moschini 2015] Moschini, R.; Peroni, E.; Rotondo, R.; Renzone, G.; Melck, D.; Cappiello, M.; Srebot, M.; Napolitano, E.; Motta, A.; Scaloni, A.; Mura, U.; Del-Corso, A. NADP(+)-dependent dehydrogenase activity of carbonyl reductase on glutathionylhydroxynonanal as a new pathway for hydroxynonenal detoxification (2015), Free Radic. Biol. Med., 83, 66-76.
[Zhang 2016] Zhang, R.; Wang, L.; Xu, Y.; Liang, H.; Zhou, X.; Jiang, J.; Li, Y.; Xiao, R.; Ni, Y. In situ expression of (R)-carbonyl reductase rebalancing an asymmetric pathway improves stereoconversion efficiency of racemic mixture to (S)-phenyl-1,2-ethanediol in Candida parapsilosis CCTCC M203011 (2016), Microb. Cell Fact., 15, 143.
[Jin 2019] Jin, Q.; Wu, Z.; Dou, Y.; Yang, Y.; Xia, J.; Jin, Z. A novel carbonyl reductase with anti-Prelog stereospecificity for the production of t-butyl 6-cyano-(3R,5R)-dihydroxyhexanoate (2019), 3 Biotech, 9, 194 .
[Naeem 2018] Naeem, M.; Rehman, A.; Shen, B.; Ye, L.; Yu, H. Semi-rational engineering of carbonyl reductase YueD for efficient biosynthesis of halogenated alcohols with in situ cofactor regeneration (2018), Biochem. Eng. J., 137, 62-70 .
[Luo 2019] Luo, W.; Du, H.; Bonku, E.; Hou, Y.; Li, L.; Wang, X.; Yang, Z. An alkali-tolerant carbonyl reductase from Bacillus subtilis by gene mining identification and application (2019), Catal. Lett., 149, 2973-2983 .
[Qin 2019] Qin, Y.; Ruan, T.; Hou, H.; Hou, Y.; Yang, Z.; Quan, C. A novel thermal stable carbonyl reductase from Bacillus cereus by gene mining as biocatalyst for beta-carbonyl ester asymmetric reduction reaction (2019), Catal. Lett., 149, 610-618 .
[Karanam 2019] Karanam, V.; Chaudhury, D.; Chadha, A. Understanding (R) specific carbonyl reductase from candida parapsilosis ATCC 7330 [CpCR] Substrate scope, kinetic studies and the role of zinc (2019), Catalysts, 9, 702 .
[Sudhakara 2017] Sudhakara, S.; Chadha, A. A carbonyl reductase from Candida parapsilosis ATCC 7330 substrate selectivity and enantiospecificity (2017), Org. Biomol. Chem., 15, 4165-4171 .